cobaltous chloride (part 6 of 6)
Homo sapiens, Comparative Toxicogenomics Database, MeSH C018021

- ferrostatin-1 promotes the reaction [[cobaltous chloride results in increased abundance of Oxygen] inhibits the reaction [[erastin results in increased lipid oxidation] which results in increased abundance of Malondialdehyde]], in Cervix Uteri, Cell Line, Tumor (PMID 38727079)
- KDM4A protein affects the reaction [[cobaltous chloride results in decreased abundance of Oxygen] inhibits the reaction [[erastin results in increased lipid oxidation] which results in increased abundance of Malondialdehyde]], in HeLa Cells (PMID 38727079)
- KDM4A protein affects the reaction [[cobaltous chloride results in decreased abundance of Oxygen] inhibits the reaction [[erastin results in increased lipid oxidation] which results in increased abundance of Malondialdehyde]], in Cervix Uteri, Cell Line, Tumor (PMID 38727079)
- scutellarin inhibits the reaction [[cobaltous chloride co-treated with Glucose] results in increased lipid oxidation], in Retina, Endothelial Cells, Cells, Cultured (PMID 25192544)
- scutellarin inhibits the reaction [[[cobaltous chloride co-treated with Glucose] results in increased lipid oxidation] which results in increased abundance of Malondialdehyde], in Retina, Endothelial Cells, Cells, Cultured (PMID 25192544)
- 2-tert-butylhydroquinone inhibits the reaction [cobaltous chloride results in increased negative regulation of cell population proliferation], in Keratinocytes, Cell Line (PMID 29966676)
- Acetylcysteine inhibits the reaction [cobaltous chloride results in increased negative regulation of cell population proliferation], in Keratinocytes, Cell Line (PMID 29966676)
- cobaltous chloride results in increased negative regulation of cell population proliferation, in Keratinocytes, Cell Line (PMID 29966676)
- KEAP1 protein promotes the reaction [2-tert-butylhydroquinone inhibits the reaction [cobaltous chloride results in increased negative regulation of cell population proliferation]], in Keratinocytes, Cell Line (PMID 29966676)
- KEAP1 protein promotes the reaction [cobaltous chloride results in increased negative regulation of cell population proliferation], in Keratinocytes, Cell Line (PMID 29966676)
- NFE2L2 protein inhibits the reaction [cobaltous chloride results in increased negative regulation of cell population proliferation], in Keratinocytes, Cell Line (PMID 29966676)
- NFE2L2 protein promotes the reaction [2-tert-butylhydroquinone inhibits the reaction [cobaltous chloride results in increased negative regulation of cell population proliferation]], in Keratinocytes, Cell Line (PMID 29966676)
- cobaltous chloride results in increased negative regulation of transcription from RNA polymerase II promoter in response to hypoxia, in Prostate, Cell Line, Tumor (PMID 23138928)
- cobaltous chloride affects nitric oxide metabolic process, in Human Umbilical Vein Endothelial Cells (PMID 28624453)
- [cobaltous chloride affects nitric oxide metabolic process] which results in decreased abundance of Nitric Oxide, in Human Umbilical Vein Endothelial Cells (PMID 28624453)
- Folic Acid inhibits the reaction [[cobaltous chloride affects nitric oxide metabolic process] which results in decreased abundance of Nitric Oxide], in Human Umbilical Vein Endothelial Cells (PMID 28624453)
- NG-Nitroarginine Methyl Ester inhibits the reaction [Folic Acid inhibits the reaction [[cobaltous chloride affects nitric oxide metabolic process] which results in decreased abundance of Nitric Oxide]], in Human Umbilical Vein Endothelial Cells (PMID 28624453)
- [Chromium Alloys co-treated with cobaltous chloride] results in increased phosphatidylserine exposure on apoptotic cell surface, in U937 Cells (PMID 25281833)
- [cobaltous chloride co-treated with Glucose] results in increased positive regulation of angiogenesis, in Retina, Endothelial Cells, Cells, Cultured (PMID 25192544)
- scutellarin inhibits the reaction [[cobaltous chloride co-treated with Glucose] results in increased positive regulation of angiogenesis], in Retina, Endothelial Cells, Cells, Cultured (PMID 25192544)
- [3-methyladenine co-treated with cobaltous chloride co-treated with TP53 gene mutant form] results in increased positive regulation of apoptotic process, in Neurons, Cell Line, Tumor (PMID 23380477)
- [bafilomycin A1 co-treated with cobaltous chloride co-treated with TP53 gene mutant form] results in increased positive regulation of apoptotic process, in Neurons, Cell Line, Tumor (PMID 23380477)
- cobaltous chloride results in increased positive regulation of apoptotic process, in Bone and Bones, Cell Line, Tumor (PMID 26035796)
- cobaltous chloride results in increased positive regulation of apoptotic process, in Retinal Pigment Epithelium, Cell Line (PMID 24386346)
- cobaltous chloride results in increased positive regulation of apoptotic process, in Neurons, Cell Line, Tumor (PMID 23380477)
- cobaltous chloride results in increased positive regulation of apoptotic process, in Osteoblasts, Cell Line, Tumor (PMID 21882223)
- cobaltous chloride results in increased positive regulation of apoptotic process, in Hep G2 Cells (PMID 23326189)
- cobaltous chloride results in increased positive regulation of apoptotic process, in Keratinocytes, Cell Line (PMID 29966676)
- ginsenoside Rg1 inhibits the reaction [cobaltous chloride results in increased positive regulation of apoptotic process], in Retinal Pigment Epithelium, Cell Line (PMID 24386346)
- Indomethacin promotes the reaction [cobaltous chloride results in increased positive regulation of apoptotic process], in Osteoblasts, Cell Line, Tumor (PMID 21882223)
- KEAP1 protein promotes the reaction [cobaltous chloride results in increased positive regulation of apoptotic process], in Keratinocytes, Cell Line (PMID 29966676)
- NFE2L2 protein inhibits the reaction [cobaltous chloride results in increased positive regulation of apoptotic process], in Keratinocytes, Cell Line (PMID 29966676)
- [pifithrin co-treated with cobaltous chloride] results in decreased positive regulation of apoptotic process, in Neurons, Cell Line, Tumor (PMID 23380477)
- pyrazolanthrone inhibits the reaction [cobaltous chloride results in increased positive regulation of apoptotic process], in Retinal Pigment Epithelium, Cell Line (PMID 24386346)
- SB 239063 inhibits the reaction [cobaltous chloride results in increased positive regulation of apoptotic process], in Retinal Pigment Epithelium, Cell Line (PMID 24386346)
- Sulindac promotes the reaction [cobaltous chloride results in increased positive regulation of apoptotic process], in Osteoblasts, Cell Line, Tumor (PMID 21882223)
- cobaltous chloride results in increased positive regulation of ATPase-coupled calcium transmembrane transporter activity (PMID 28721440)
- 3-methyladenine inhibits the reaction [[cobaltous chloride co-treated with TP53 gene mutant form] results in increased positive regulation of autophagy], in Neurons, Cell Line, Tumor (PMID 23380477)
- bafilomycin A1 inhibits the reaction [[cobaltous chloride co-treated with TP53 gene mutant form] results in increased positive regulation of autophagy], in Neurons, Cell Line, Tumor (PMID 23380477)
- [cobaltous chloride co-treated with TP53 gene mutant form] results in increased positive regulation of autophagy, in Neurons, Cell Line, Tumor (PMID 21687937, 23380477)
- [[cobaltous chloride co-treated with TP53 gene mutant form] results in increased positive regulation of autophagy] which results in decreased positive regulation of cell death, in Neurons, Cell Line, Tumor (PMID 23380477)
- [[cobaltous chloride co-treated with TP53 gene mutant form] results in increased positive regulation of autophagy] which results in decreased positive regulation of reactive oxygen species biosynthetic process, in Neurons, Cell Line, Tumor (PMID 23380477)
- [pifithrin co-treated with cobaltous chloride] results in increased positive regulation of autophagy, in Neurons, Cell Line, Tumor (PMID 23380477)
- Acetylcysteine inhibits the reaction [cobaltous chloride results in increased positive regulation of cell death], in Retinal Pigment Epithelium, Cell Line (PMID 24386346)
- Acetylcysteine inhibits the reaction [cobaltous chloride results in increased positive regulation of cell death], in Skin, Keratinocytes, Cell Line (PMID 21779360)
- [cobaltous chloride co-treated with TP53 gene mutant form] results in increased positive regulation of cell death, in Neurons, Cell Line, Tumor (PMID 21687937)
- [cobaltous chloride results in decreased response to gamma radiation] which results in decreased positive regulation of cell death, in Hep G2 Cells (PMID 23065176)
- cobaltous chloride results in increased positive regulation of cell death, in Skin, Keratinocytes, Cell Line (PMID 21779360)
- cobaltous chloride results in increased positive regulation of cell death, in T-Lymphocytes, Cells, Cultured (PMID 21968949)
- cobaltous chloride results in increased positive regulation of cell death, in Human Umbilical Vein Endothelial Cells, Cells, Cultured (PMID 24681424)
- cobaltous chloride results in increased positive regulation of cell death, in Microvessels, Endothelial Cells, Cell Line, Transformed (PMID 24431307)
- cobaltous chloride results in increased positive regulation of cell death, in Hep G2 Cells (PMID 23065176)
- HIF1A protein promotes the reaction [[cobaltous chloride results in decreased response to gamma radiation] which results in decreased positive regulation of cell death], in Hep G2 Cells (PMID 23065176)
- N-(2-cyclohexyloxy-4-nitrophenyl)methanesulfonamide inhibits the reaction [cobaltous chloride results in increased positive regulation of cell death], in Skin, Keratinocytes, Cell Line (PMID 21779360)
- pyrrolidine dithiocarbamic acid inhibits the reaction [cobaltous chloride results in increased positive regulation of cell death], in Skin, Keratinocytes, Cell Line (PMID 21779360)
- sodium bisulfide inhibits the reaction [cobaltous chloride results in increased positive regulation of cell death], in Skin, Keratinocytes, Cell Line (PMID 21779360)
- [cobaltous chloride co-treated with Glucose] results in increased positive regulation of cell population proliferation, in Retina, Endothelial Cells, Cells, Cultured (PMID 25192544)
- cobaltous chloride results in decreased positive regulation of cell population proliferation, in B-Lymphocytes, Cell Line, Tumor (PMID 23847767)
- cobaltous chloride results in increased positive regulation of cell population proliferation, in Retina, Endothelial Cells, Cells, Cultured (PMID 25192544)
- EPO protein inhibits the reaction [cobaltous chloride results in increased positive regulation of cell population proliferation], in Microglia, Cell Line (PMID 23384249)
- scutellarin inhibits the reaction [[cobaltous chloride co-treated with Glucose] results in increased positive regulation of cell population proliferation], in Retina, Endothelial Cells, Cells, Cultured (PMID 25192544)
- cobaltous chloride results in increased positive regulation of cellular response to hypoxia, in Pancreatic Ducts, Cell Line, Tumor (PMID 24842335)
- triptolide inhibits the reaction [cobaltous chloride results in increased positive regulation of cellular response to hypoxia], in Pancreatic Ducts, Cell Line, Tumor (PMID 24842335)
- cobaltous chloride results in increased positive regulation of chromatin binding, in Lung, Cell Line, Tumor (PMID 30381462)
- [cobaltous chloride results in increased positive regulation of chromatin binding] which affects the localization of HIF1A protein, in Lung, Cell Line, Tumor, Chromatin (PMID 30381462)
- [cobaltous chloride results in increased positive regulation of chromatin binding] which affects the localization of TP53 protein mutant form, in Lung, Cell Line, Tumor, Chromatin (PMID 30381462)
- HIF1A protein promotes the reaction [cobaltous chloride results in increased positive regulation of chromatin binding], in Lung, Cell Line, Tumor, Chromatin (PMID 30381462)
- HIF1A protein promotes the reaction [[cobaltous chloride results in increased positive regulation of chromatin binding] which affects the localization of TP53 protein mutant form], in Lung, Cell Line, Tumor, Chromatin (PMID 30381462)
- cobaltous chloride results in increased positive regulation of copper ion transmembrane transport, in Pulmonary Artery, Endothelial Cells, Cells, Cultured (PMID 24614111)
- [cobaltous chloride co-treated with Glucose] results in increased positive regulation of endothelial cell migration, in Retina, Endothelial Cells, Cells, Cultured (PMID 25192544)
- scutellarin inhibits the reaction [[cobaltous chloride co-treated with Glucose] results in increased positive regulation of endothelial cell migration], in Retina, Endothelial Cells, Cells, Cultured (PMID 25192544)
- cobaltous chloride results in increased positive regulation of intrinsic apoptotic signaling pathway by p53 class mediator, in Neurons, Cell Line, Tumor (PMID 21687937)
- cobaltous chloride results in decreased positive regulation of mitochondrial membrane potential, in Neurons, Cell Line, Tumor (PMID 21687937)
- [cobaltous chloride co-treated with Glucose] results in increased positive regulation of NAD(P)H oxidase activity, in Retina, Endothelial Cells, Cells, Cultured (PMID 25192544)
- diphenyleneiodonium inhibits the reaction [[cobaltous chloride co-treated with Glucose] results in increased positive regulation of NAD(P)H oxidase activity], in Retina, Endothelial Cells, Cells, Cultured (PMID 25192544)
- scutellarin inhibits the reaction [[cobaltous chloride co-treated with Glucose] results in increased positive regulation of NAD(P)H oxidase activity], in Retina, Endothelial Cells, Cells, Cultured (PMID 25192544)
- cobaltous chloride results in increased positive regulation of nitric oxide biosynthetic process, in Human Umbilical Vein Endothelial Cells, Cells, Cultured (PMID 24681424)
- cobaltous chloride promotes the reaction [BMP2 protein results in increased positive regulation of ossification], in Skull (PMID 26054564)
- 8-bromocyclic GMP inhibits the reaction [cobaltous chloride results in increased positive regulation of p38MAPK cascade], in Hybrid Cells, Endothelial Cells, Cell Line (PMID 29165873)
- Acetylcysteine inhibits the reaction [cobaltous chloride results in increased positive regulation of p38MAPK cascade], in Retinal Pigment Epithelium, Cell Line (PMID 24386346)
- andrographolide inhibits the reaction [cobaltous chloride results in increased positive regulation of p38MAPK cascade], in Hybrid Cells, Endothelial Cells, Cell Line (PMID 29165873)
- cobaltous chloride results in increased positive regulation of p38MAPK cascade, in Retinal Pigment Epithelium, Cell Line (PMID 24386346)
- cobaltous chloride results in increased positive regulation of p38MAPK cascade, in Hybrid Cells, Endothelial Cells, Cell Line (PMID 29165873)
- DUSP10 protein promotes the reaction [andrographolide inhibits the reaction [cobaltous chloride results in increased positive regulation of p38MAPK cascade]], in Hybrid Cells, Endothelial Cells, Cell Line (PMID 29165873)
- ginsenoside Rg1 inhibits the reaction [cobaltous chloride results in increased positive regulation of p38MAPK cascade], in Retinal Pigment Epithelium, Cell Line (PMID 24386346)
- tricarbonyldichlororuthenium (II) dimer inhibits the reaction [cobaltous chloride results in increased positive regulation of p38MAPK cascade], in Hybrid Cells, Endothelial Cells, Cell Line (PMID 29165873)
- Vanadates inhibits the reaction [andrographolide inhibits the reaction [cobaltous chloride results in increased positive regulation of p38MAPK cascade]], in Hybrid Cells, Endothelial Cells, Cell Line (PMID 29165873)
- cobaltous chloride results in increased positive regulation of prostaglandin secretion, in Skin, Keratinocytes, Cell Line (PMID 21779360)
- [cobaltous chloride results in increased positive regulation of prostaglandin secretion] which results in increased secretion of Dinoprostone, in Skin, Keratinocytes, Cell Line (PMID 21779360)
- sodium bisulfide inhibits the reaction [cobaltous chloride results in increased positive regulation of prostaglandin secretion], in Skin, Keratinocytes, Cell Line (PMID 21779360)
- sodium bisulfide inhibits the reaction [[cobaltous chloride results in increased positive regulation of prostaglandin secretion] which results in increased secretion of Dinoprostone], in Skin, Keratinocytes, Cell Line (PMID 21779360)
- cobaltous chloride results in increased positive regulation of protein import into nucleus, in THP-1 Cells (PMID 29355601)
- cobaltous chloride results in increased positive regulation of protein import into nucleus, in Keratinocytes, Cell Line (PMID 29966676)
- [cobaltous chloride results in increased positive regulation of protein import into nucleus] which affects the localization of ARNT protein, in THP-1 Cells (PMID 29355601)
- [cobaltous chloride results in increased positive regulation of protein import into nucleus] which affects the localization of HIF1A protein, in THP-1 Cells (PMID 29355601)
- [cobaltous chloride results in increased positive regulation of protein import into nucleus] which affects the localization of NFE2L2 protein, in Keratinocytes, Cell Line (PMID 29966676)
- cobaltous chloride results in increased positive regulation of protein kinase B signaling, in Lung, Epithelial Cells, Cell Line, Tumor (PMID 25446852)
- Flavanones inhibits the reaction [cobaltous chloride results in increased positive regulation of protein kinase B signaling], in Lung, Epithelial Cells, Cell Line, Tumor (PMID 25446852)
- Acetylcysteine inhibits the reaction [cobaltous chloride results in increased positive regulation of protein serine/threonine kinase activity], in Retinal Pigment Epithelium, Cell Line (PMID 24386346)
- cobaltous chloride results in increased positive regulation of protein serine/threonine kinase activity, in Retinal Pigment Epithelium, Cell Line (PMID 24386346)
- ginsenoside Rg1 inhibits the reaction [cobaltous chloride results in increased positive regulation of protein serine/threonine kinase activity], in Retinal Pigment Epithelium, Cell Line (PMID 24386346)
- Acetylcysteine inhibits the reaction [cobaltous chloride results in increased positive regulation of reactive oxygen species biosynthetic process], in MCF-7 Cells (PMID 21036805)
- Acetylcysteine inhibits the reaction [cobaltous chloride results in increased positive regulation of reactive oxygen species biosynthetic process], in Keratinocytes, Cell Line (PMID 29966676)
- andrographolide inhibits the reaction [cobaltous chloride results in increased positive regulation of reactive oxygen species biosynthetic process], in Hybrid Cells, Endothelial Cells, Cell Line (PMID 29165873)
- [cobaltous chloride co-treated with Glucose] results in increased positive regulation of reactive oxygen species biosynthetic process, in Retina, Endothelial Cells, Cells, Cultured (PMID 25192544)
- cobaltous chloride results in increased positive regulation of reactive oxygen species biosynthetic process, in Retinal Pigment Epithelium, Cell Line (PMID 24386346)
- cobaltous chloride results in increased positive regulation of reactive oxygen species biosynthetic process, in MCF-7 Cells (PMID 21036805)
- cobaltous chloride results in increased positive regulation of reactive oxygen species biosynthetic process, in Skin, Keratinocytes, Cell Line (PMID 21779360)
- cobaltous chloride results in increased positive regulation of reactive oxygen species biosynthetic process, in Ovary, Cell Line, Tumor (PMID 22537771)
- cobaltous chloride results in increased positive regulation of reactive oxygen species biosynthetic process, in Hep G2 Cells (PMID 23326189)
- cobaltous chloride results in increased positive regulation of reactive oxygen species biosynthetic process, in Monocytes, Cell Line, Tumor (PMID 23840602)
- cobaltous chloride results in increased positive regulation of reactive oxygen species biosynthetic process, in Hybrid Cells, Endothelial Cells, Cell Line (PMID 29165873)
- cobaltous chloride results in increased positive regulation of reactive oxygen species biosynthetic process, in Keratinocytes, Cell Line (PMID 29966676)
- diphenyleneiodonium inhibits the reaction [[cobaltous chloride co-treated with Glucose] results in increased positive regulation of reactive oxygen species biosynthetic process], in Retina, Endothelial Cells, Cells, Cultured (PMID 25192544)
- EPO protein inhibits the reaction [cobaltous chloride results in increased positive regulation of reactive oxygen species biosynthetic process], in Microglia, Cell Line (PMID 23384249)
- ginsenoside Rg1 inhibits the reaction [cobaltous chloride results in increased positive regulation of reactive oxygen species biosynthetic process], in Retinal Pigment Epithelium, Cell Line (PMID 24386346)
- L-4F peptide inhibits the reaction [cobaltous chloride results in increased positive regulation of reactive oxygen species biosynthetic process], in Ovary, Cell Line, Tumor (PMID 22537771)
- scutellarin inhibits the reaction [[cobaltous chloride co-treated with Glucose] results in increased positive regulation of reactive oxygen species biosynthetic process], in Retina, Endothelial Cells, Cells, Cultured (PMID 25192544)
- sodium bisulfide inhibits the reaction [cobaltous chloride results in increased positive regulation of reactive oxygen species biosynthetic process], in Skin, Keratinocytes, Cell Line (PMID 21779360)
- [3-methyladenine co-treated with cobaltous chloride co-treated with TP53 gene mutant form] results in increased positive regulation of superoxide anion generation, in Neurons, Cell Line, Tumor (PMID 23380477)
- [bafilomycin A1 co-treated with cobaltous chloride co-treated with TP53 gene mutant form] results in increased positive regulation of superoxide anion generation, in Neurons, Cell Line, Tumor (PMID 23380477)
- cobaltous chloride results in increased positive regulation of superoxide anion generation, in Neurons, Cell Line, Tumor (PMID 23380477)
- cobaltous chloride results in increased positive regulation of superoxide dismutase activity, in Hep G2 Cells (PMID 23326189)
- cobaltous chloride results in increased positive regulation of transcription from RNA polymerase II promoter in response to hypoxia, in Prostate, Cell Line, Tumor (PMID 23138928)
- cobaltous chloride results in increased positive regulation of transcription from RNA polymerase II promoter in response to hypoxia, in Osteoblasts, Cell Line, Tumor (PMID 26022396)
- cobaltous chloride affects positive regulation of vascular endothelial growth factor production, in Human Umbilical Vein Endothelial Cells, Cells, Cultured (PMID 8537383)
- Cycloheximide promotes the reaction [cobaltous chloride affects positive regulation of vascular endothelial growth factor production], in Human Umbilical Vein Endothelial Cells, Cells, Cultured (PMID 8537383)
- 2-Methoxyestradiol inhibits the reaction [[cobaltous chloride affects prostaglandin metabolic process] which results in increased abundance of Dinoprostone], in Human Umbilical Vein Endothelial Cells (PMID 28624453)
- Celecoxib inhibits the reaction [[cobaltous chloride affects prostaglandin metabolic process] which results in increased abundance of Dinoprostone], in Human Umbilical Vein Endothelial Cells (PMID 28624453)
- cobaltous chloride affects prostaglandin metabolic process, in Human Umbilical Vein Endothelial Cells (PMID 28624453)
- [cobaltous chloride affects prostaglandin metabolic process] which results in increased abundance of Dinoprostone, in Human Umbilical Vein Endothelial Cells (PMID 28624453)
- Folic Acid inhibits the reaction [[cobaltous chloride affects prostaglandin metabolic process] which results in increased abundance of Dinoprostone], in Human Umbilical Vein Endothelial Cells (PMID 28624453)
- NG-Nitroarginine Methyl Ester inhibits the reaction [Folic Acid inhibits the reaction [[cobaltous chloride affects prostaglandin metabolic process] which results in increased abundance of Dinoprostone]], in Human Umbilical Vein Endothelial Cells (PMID 28624453)
- Nitroprusside inhibits the reaction [[cobaltous chloride affects prostaglandin metabolic process] which results in increased abundance of Dinoprostone], in Human Umbilical Vein Endothelial Cells (PMID 28624453)
- Acetylcysteine inhibits the reaction [cobaltous chloride promotes the reaction [nickel chloride results in increased reactive oxygen species biosynthetic process]], in Lung, Cell Line (PMID 22172632)
- Acetylcysteine inhibits the reaction [cobaltous chloride results in increased reactive oxygen species biosynthetic process], in Lung, Cell Line (PMID 22172632)
- Acetylcysteine inhibits the reaction [nickel chloride promotes the reaction [cobaltous chloride results in increased reactive oxygen species biosynthetic process]], in Lung, Cell Line (PMID 22172632)
- andrographolide inhibits the reaction [cobaltous chloride results in increased reactive oxygen species biosynthetic process], in Human Umbilical Vein Endothelial Cells (PMID 27297870)
- Bilirubin inhibits the reaction [cobaltous chloride results in increased reactive oxygen species biosynthetic process], in Human Umbilical Vein Endothelial Cells (PMID 27297870)
- cobaltous chloride promotes the reaction [nickel chloride results in increased reactive oxygen species biosynthetic process], in Lung, Cell Line (PMID 22172632)
- cobaltous chloride results in increased reactive oxygen species biosynthetic process, in Lung, Cell Line (PMID 22172632)
- cobaltous chloride results in increased reactive oxygen species biosynthetic process, in Human Umbilical Vein Endothelial Cells (PMID 27297870)
- nickel chloride promotes the reaction [cobaltous chloride results in increased reactive oxygen species biosynthetic process], in Lung, Cell Line (PMID 22172632)
- tricarbonyldichlororuthenium (II) dimer inhibits the reaction [cobaltous chloride results in increased reactive oxygen species biosynthetic process], in Human Umbilical Vein Endothelial Cells (PMID 27297870)
- cobaltous chloride inhibits the reaction [Gentamicins results in increased reactive oxygen species metabolic process], in Kidney Tubules, Proximal, Cell Line (PMID 23145036)
- cobaltous chloride results in increased reactive oxygen species metabolic process, in Trophoblasts, Cell Line (PMID 24840734)
- Edaravone inhibits the reaction [cobaltous chloride results in increased reactive oxygen species metabolic process], in Trophoblasts, Cell Line (PMID 24840734)
- cobaltous chloride promotes the reaction [Glucose affects regulation of membrane permeability], in Brain, Microvessels, Endothelial Cells, Cells, Cultured (PMID 21617913)
- cobaltous chloride results in decreased response to gamma radiation, in Hep G2 Cells (PMID 23065176)
- [cobaltous chloride results in decreased response to gamma radiation] which results in decreased abundance of Reactive Oxygen Species, in Hep G2 Cells (PMID 23065176)
- HIF1A protein promotes the reaction [cobaltous chloride results in decreased response to gamma radiation], in Hep G2 Cells (PMID 23065176)
- HIF1A protein promotes the reaction [[cobaltous chloride results in decreased response to gamma radiation] which results in decreased abundance of Reactive Oxygen Species], in Hep G2 Cells (PMID 23065176)
- cobaltous chloride results in increased triglyceride biosynthetic process, in Hep G2 Cells (PMID 24503013)
- EPAS1 gene mutant form inhibits the reaction [cobaltous chloride results in increased triglyceride biosynthetic process], in Hep G2 Cells (PMID 24503013)
- HIF1A gene mutant form inhibits the reaction [cobaltous chloride results in increased triglyceride biosynthetic process], in Hep G2 Cells (PMID 24503013)
